MIBiG BGC0003010: Rhizonin A, Rhizonin B, Rhizonin C, Rhizonin D and 1 more

Organism: Mycetohabitans  endofungorum B5 (HKI-0456) (NCBI taxon 417203)
Biosynthetic class: NRPS, Type I (thioesterases rhzA; release by macrolactamization)
Locus: OQ975904.1, positions 343-39941. Evidence linking the locus to the compound: Correlation of genomic and metabolomic data [doi:10.1002/anie.202308540]; Knock-out studies [doi:10.1002/anie.202308540]
Annotation: completeness complete, quality questionable, entry pending.

Compounds
Rhizonin A: C42H65N7O9, 811.4800 Da; class Macrocyclic; moieties furylalanine; SMILES CC[C@H](C1C(N[C@H](C(C)C)C(N[C@H](C(C)C)C(N(C)[C@@H](CC2=COC=C2)C(N[C@@H](CC(C)C)C(N(C)[C@@H](C)C(N(C)[C@H](CC3=COC=C3)C(N1)=O)=O)=O)=O)=O)=O)=O)C; bioactivity: hepatotoxic; structure evidence: NMR [doi:10.1039/c39830000047]; database ids pubchem:163494
Rhizonin B: C41H63N7O9, 797.4700 Da; class Macrocyclic; moieties furylalanine; SMILES CC(C1C(N[C@H](C(C)C)C(N[C@H](C(C)C)C(N(C)[C@@H](CC2=COC=C2)C(N[C@@H](CC(C)C)C(N(C)[C@@H](C)C(N(C)[C@H](CC3=COC=C3)C(N1)=O)=O)=O)=O)=O)=O)=O)C; structure evidence: Chemical derivatisation [doi:10.1039/c39830000047]; database ids pubchem:273513930
Rhizonin C: C44H67N7O8, 821.5100 Da; class Macrocyclic; moieties furylalanine; SMILES CC[C@H](C1C(N[C@H](C(C)C)C(N[C@H](C(C)C)C(N(C)[C@@H](CC2=COC=C2)C(N[C@@H](CC(C)C)C(N(C)[C@@H](C)C(N(C)[C@H](CC3=CC=CC=C3)C(N1)=O)=O)=O)=O)=O)=O)=O)C; structure evidence: MS/MS [doi:10.1002/anie.202308540]
Rhizonin D: C44H67N7O8, 821.5100 Da; class Macrocyclic; moieties furylalanine; SMILES CC[C@H](C1C(N[C@H](C(C)C)C(N[C@H](C(C)C)C(N(C)[C@@H](CC2=CC=CC=C2)C(N[C@@H](CC(C)C)C(N(C)[C@@H](C)C(N(C)[C@H](CC3=COC=C3)C(N1)=O)=O)=O)=O)=O)=O)=O)C; structure evidence: MS/MS [doi:10.1002/anie.202308540]
Rhizonin E: C46H69N7O7, 831.5300 Da; class Macrocyclic; SMILES CC[C@H](C1C(N[C@H](C(C)C)C(N[C@H](C(C)C)C(N(C)[C@@H](CC2=CC=CC=C2)C(N[C@@H](CC(C)C)C(N(C)[C@@H](C)C(N(C)[C@H](CC3=CC=CC=C3)C(N1)=O)=O)=O)=O)=O)=O)=O)C; structure evidence: MS/MS [doi:10.1002/anie.202308540]

Genes, in cluster order
orf1 (WPC94904.1; 197 aa, - strand): Orf1
rhzB (WPC94905.1; 530 aa, + strand): dioxygenase
rhzA (WPC94903.1; 11376 aa, + strand): non-ribosomal peptide synthetase. predicted role: biosynthetic; domain order Condensation_Starter - AMP-binding - PCP - Condensation_LCL - AMP-binding - nMT - PCP - Condensation_LCL - AMP-binding - PCP - Condensation_LCL - AMP-binding - nMT - PCP - Condensation_LCL - AMP-binding - nMT - PCP - Epimerization - TIGR01720 - Condensation_DCL - AMP-binding - PCP - Epimerization - TIGR01720 - Condensation_DCL - AMP-binding - PCP - Epimerization - TIGR01720 - Condensation_DCL - AMP-binding - PCP - Thioesterase
rhzC (WPC94902.1; 79 aa, + strand): RhzC. predicted role: biosynthetic, additional
orf4 (WPC94906.1; 343 aa, - strand): Orf4. predicted role: other

References: doi:10.1002/anie.202308540, doi:10.1039/c39830000047, doi:10.1016/0278-6915(84)90006-1